Relations of Homo sapiens NAPB in Comparative Toxicogenomics Database, through Pathway Commons
Gene-to-gene relations here were derived automatically, often by joining two papers through a shared chemical. They need not mean that one gene acts on the other.

NAPB has its state changed by ABCC1 [PMID 12018890, 23052202, 26598702]; AQP9 [PMID 15336539, 16968895, 19100828, 23563754, 25953102, 26598702]; CSF3 [PMID 22940758, 26598702]; SLC2A1 [PMID 17064664, 26598702].
NAPB is affected by Arsenic Trioxide [PMID 26598702]; N(alpha)-methyl-L-tryptophan [PMID 31054353]; Vincristine [PMID 23649840]; crocidolite asbestos [PMID 29523930]; cyclosporin A [PMID 27989131]; ethyl methanesulfonate [PMID 23649840]; formaldehyde [PMID 20655997]; ivermectin [PMID 32959892]; lead(0) [PMID 28903495]; methyl methanesulfonate [PMID 23649840]; nickel sulfate [PMID 22714537]; quercetin [PMID 21632981]; sodium arsenite [PMID 22714537]; sunitinib [PMID 31533062]; tris(2-butoxyethyl) phosphate [PMID 29024780].